Pathway figure: Model of JAK/STAT being regulated by signaling by E(Pc)/Tip60
Paper: Enhancer of Polycomb and the Tip60 complex repress hematological tumor initiation by negatively regulating JAK/STAT pathway activity. Alessandro A. Bailetti, et al. Dis Model Mech. 2019 May 1;12(5):dmm038679. PMC6550037, F8

Caption: Model of JAK/STAT being regulated by signaling by E(Pc)/Tip60. E(Pc)/Tip60 suppresses lamellocyte differentiation and tumor formation. E(Pc)/Tip60 represses JAK/STAT signaling by inhibiting the protein expression of Hop through a direct or indirect (dotted lines) mechanism. See text for details.
